Fatty Acids
Rattus norvegicus, Comparative Toxicogenomics Database, MeSH D005227

Fatty Acids results in increased expression of protein:
- Slc2a5, Slc5a1 (PMID 14705828)
- Fn1 (PMID 14724836)

Fatty Acids affects the expression of mRNA:
- Irs1, Irs2, Slc2a2 (PMID 17940560)

Fatty Acids results in increased expression of mRNA:
- Gcg, Jun (PMID 14705828)

Fatty Acids results in decreased activity of protein:
- Plau, Plg (PMID 14724836)

Fatty Acids deficiency results in increased expression of mRNA:
- Pmch (PMID 11177238)

Fatty Acids binds to protein:
- Ppara (PMID 18023279)

Interactions in context:
- ELOVL5 protein results in increased metabolism of Fatty Acids (PMID 16790840)
- Fatty Acids analog inhibits the reaction [[Dexamethasone co-treated with Cyclic AMP] results in increased expression of G6PC1 mRNA] (PMID 22676303)
- Fatty Acids analog inhibits the reaction [[Glucagon co-treated with Cyclic AMP] results in increased expression of G6PC1 mRNA] (PMID 22676303)
- [Fatty Acids co-treated with Budesonide] results in increased expression of GCG mRNA (PMID 14705828)
- LIPE protein affects the metabolism of Fatty Acids (PMID 3420405)
- Fatty Acids analog inhibits the reaction [[Dexamethasone co-treated with Cyclic AMP] results in increased expression of PCK1 mRNA] (PMID 22676303)
- Fatty Acids analog inhibits the reaction [[Glucagon co-treated with Cyclic AMP] results in increased expression of PCK1 mRNA] (PMID 22676303)
- Fatty Acids affects the reaction [Glucose results in increased activity of PKLR protein] (PMID 16644726)
- [pirinixic acid results in increased activity of PPARA protein] which results in increased abundance of Fatty Acids (PMID 19439812)
- Fatty Acids analog inhibits the reaction [[Dexamethasone co-treated with Cyclic AMP] results in increased expression of PPARGC1A mRNA] (PMID 22676303)
- Fatty Acids analog inhibits the reaction [[Dexamethasone co-treated with Cyclic AMP] results in increased phosphorylation of PPARGC1A protein] (PMID 22676303)
- Fatty Acids analog inhibits the reaction [[Glucagon co-treated with Cyclic AMP] results in increased expression of PPARGC1A mRNA] (PMID 22676303)
- Fatty Acids analog inhibits the reaction [[Glucagon co-treated with Cyclic AMP] results in increased phosphorylation of PPARGC1A protein] (PMID 22676303)
- UGT2B1 protein results in increased glucuronidation of Fatty Acids (PMID 16051554)

Effects on cell and tissue processes:
- [bisphenol A affects fatty acid homeostasis] which results in increased abundance of Fatty Acids, in Liver (PMID 33243495)
- [Fat Substitutes results in decreased fatty acid homeostasis] which results in increased abundance of Fatty Acids, in Corpus Striatum (PMID 33359558)
- geraniol inhibits the reaction [[Hydrogen Peroxide results in decreased fatty acid homeostasis] which results in increased abundance of Fatty Acids], in Liver (PMID 28163957)
- geraniol inhibits the reaction [[Hydrogen Peroxide results in decreased fatty acid homeostasis] which results in increased abundance of Fatty Acids], in Serum (PMID 28163957)
- [Hydrogen Peroxide results in decreased fatty acid homeostasis] which results in increased abundance of Fatty Acids, in Liver (PMID 28163957)
- [Hydrogen Peroxide results in decreased fatty acid homeostasis] which results in increased abundance of Fatty Acids, in Serum (PMID 28163957)
- [bisphenol A affects fatty acid metabolic process] which results in increased abundance of Fatty Acids, in Serum (PMID 37570835)
- [Coconut Oil affects fatty acid metabolic process] which results in increased abundance of Fatty Acids, in Serum (PMID 33217375)
- [Dietary Fats analog results in increased fatty acid metabolic process] which results in increased abundance of Fatty Acids, in Hippocampus (PMID 28528080)
- [Fish Oils affects fatty acid metabolic process] which results in increased abundance of Fatty Acids, in Serum (PMID 33217375)
- [NG-Nitroarginine Methyl Ester affects fatty acid metabolic process] which results in increased abundance of Fatty Acids, in Plasma (PMID 34797181)
- [Olive Oil affects fatty acid metabolic process] which results in increased abundance of Fatty Acids, in Serum (PMID 33217375)
- [[Ozone co-treated with Coconut Oil] affects fatty acid metabolic process] which results in increased abundance of Fatty Acids, in Serum (PMID 33217375)
- [[Ozone co-treated with Fish Oils] affects fatty acid metabolic process] which results in increased abundance of Fatty Acids, in Serum (PMID 33217375)
- Resveratrol inhibits the reaction [[bisphenol A affects fatty acid metabolic process] which results in increased abundance of Fatty Acids], in Serum (PMID 37570835)
- Fatty Acids analog inhibits the reaction [[Dexamethasone co-treated with Cyclic AMP] results in increased gluconeogenesis], in Hepatocytes, Cells, Cultured (PMID 22676303)
- Fatty Acids analog inhibits the reaction [[Glucagon co-treated with Cyclic AMP] results in increased gluconeogenesis], in Hepatocytes, Cells, Cultured (PMID 22676303)
- [Chlorpyrifos affects metabolic process] which results in increased abundance of Fatty Acids, in Plasma (PMID 32179266)
- bisphenol A promotes the reaction [[NG-Nitroarginine Methyl Ester results in increased positive regulation of fatty acid biosynthetic process] which results in increased abundance of Fatty Acids], in Liver (PMID 38029875)
- [bisphenol A results in increased positive regulation of fatty acid biosynthetic process] which results in increased abundance of Fatty Acids, in Liver, Hepatocytes (PMID 38029875)
- [NG-Nitroarginine Methyl Ester results in increased positive regulation of fatty acid biosynthetic process] which results in increased abundance of Fatty Acids, in Liver (PMID 38029875)
